# P-protein (pheA, PA3166); also called Chorismate mutase, CM, Prephenate dehydratase, PDT

Organism: Pseudomonas aeruginosa PAO1
Location: Cytoplasm
General function: Involved in chorismate mutase activity
Specific function: Chorismate = prephenate

## Pathways
Metabolic pathways (pae01100); Phenylalanine metabolism (pae00360); Phenylalanine, tyrosine and tryptophan biosynthesis (pae00400)

## Metabolites
Carbon dioxide; Chorismate; Hydrogen ion; L-Phenylalanine; Phenylpyruvic acid; Prephenate; Water

## Gene Ontology
Component: cell part; cytoplasm; intracellular part
Function: carbon-oxygen lyase activity; catalytic activity; chorismate mutase activity; hydro-lyase activity; intramolecular transferase activity; isomerase activity; lyase activity; prephenate dehydratase activity
Process: aromatic amino acid family metabolic process; carboxylic acid metabolic process; cellular amino acid and derivative metabolic process; cellular amino acid metabolic process; cellular metabolic process; chorismate metabolic process; dicarboxylic acid metabolic process; L-phenylalanine biosynthetic process; L-phenylalanine metabolic process; metabolic process; organic acid metabolic process; oxoacid metabolic process